Organism: Salmonella arizonae (strain ATCC BAA-731 / CDC346-86 / RSK2980)

Member: Bifunctional protein FolD, gene folD (SARI_02412), UniProt A9MLA4, EC 1.5.1.5, 3.5.4.9
  (6R)-5,10-methylene-5,6,7,8-tetrahydrofolate + NADP(+) = (6R)-5,10-methenyltetrahydrofolate + NADPH [RHEA:22812]
  (6R)-5,10-methenyltetrahydrofolate + H2O = (6R)-10-formyltetrahydrofolate + H(+) [RHEA:23700]
  Evidence for the pathway: by sequence model
Member: Serine hydroxymethyltransferase, gene glyA (SARI_00322), UniProt A9MHI3, EC 2.1.2.1
  (6R)-5,10-methylene-5,6,7,8-tetrahydrofolate + glycine + H2O = (6S)-5,6,7,8-tetrahydrofolate + L-serine [RHEA:15481]
  Cofactors: pyridoxal 5'-phosphate
  Location: Cytoplasm
  Evidence for the pathway: by sequence model

Pathway: tetrahydrofolate interconversion (one-carbon metabolism) in Salmonella arizonae (strain ATCC BAA-731 / CDC346-86 / RSK2980).
